Complement C3a (Complement C3, C3, UniProt P01024)

Organism: Homo sapiens

Reactions it takes part in
Complement C3 => Complement C3a + Complement C3b

Regulation
Complement C3 activates (+) Complement C3a
CFB,C3 complex with H2O activates (+) Complement C3a
[Complement factor B:Complement C3:Water] activates (+) Complement C3a

Function
C3 plays a central role in the activation of the complement system. Its processing by C3 convertase is the central reaction in both classical and alternative complement pathways. After activation C3b can bind covalently, via its reactive thioester, to cell surface carbohydrates or immune aggregates.